MNXR196102: caffeine:ubiquinone oxidoreductase

Reaction: 1,3,7-Trimethyluric acid + a ubiquinol = caffeine + a ubiquinone + H2O
Not balanced or not checked.
Compounds:
- 1,3,7-Trimethyluric acid (MNXM1368926; seedM:cpd15077), C8H10N4O3, charge 0, SMILES CN1C(=O)N(C)C(O)=C2C1=NC(=O)N2C
- a ubiquinol (MNXM732273; metacycM:Ubiquinols), C14H19O4*, charge 0, SMILES [*]C/C(C)=C/CC1=C(C)C(O)=C(OC)C(OC)=C1O
- caffeine (MNXM680; chebi:27732), C8H10N4O2, charge 0, SMILES CN1C=NC2=C1C(=O)N(C)C(=O)N2C
- a ubiquinone (MNXM731778; metacycM:Ubiquinones), C14H17O4*, charge 0, SMILES [*]C/C(C)=C/CC1=C(C)C(=O)C(OC)=C(OC)C1=O
- H2O (WATER; mnx:WATER), H2O, charge 0, SMILES [H]O[H]
EC numbers: 1.17.5.2 (caffeine dehydrogenase)

The same reaction in each source database:
- ModelSEED rxn21903 (caffeine:ubiquinone oxidoreductase; RXN-11523.c; caffeine dehydrogenase): H2O + Caffeine + Ubiquinones = 1,3,7-Trimethyluric acid + Ubiquinols
